linoleic coenzyme A (cpd30349) in ModelSEED biochemistry

Formed in:
- ATP + CoA + linoleic acid (all cis C18:2) n-6 <=> PPi + AMP + linoleic coenzyme A (rxn34753)
Consumed in:
- H2O + linoleic coenzyme A <=> CoA + H+ + linoleic acid (all cis C18:2) n-6 (rxn34621)
- NADH + O2 + H+ + linoleic coenzyme A <=> 2 H2O + NAD + gamma-Linolenoyl-CoA (rxn34624)
- L-2-Lysophosphatidylethanolamine + linoleic coenzyme A <=> CoA + phosphatidylethanolamine (18:0/18:2(9Z,12Z)) (rxn35143)
- 1-Acyl-sn-glycero-3-phosphoethanolamine (18:1(11Z)) + linoleic coenzyme A <=> CoA + phosphatidylethanolamine (18:1(11Z)/18:2(9Z,12Z)) (rxn35147)
- 1-Acyl-sn-glycero-3-phosphoethanolamine (18:1(9Z)) + linoleic coenzyme A <=> CoA + phosphatidylethanolamine (18:1(9Z)/18:2(9Z,12Z)) (rxn35151)